Organism: Picrophilus torridus (strain ATCC 700027 / DSM 9790 / JCM 10055 / NBRC 100828 / KAW 2/3)

Sub-pathway: L-lysine from L-alpha-aminoadipate (Thermus route)
Step 3 of 5: Putative [LysW]-L-2-aminoadipate/[LysW]-L-glutamate phosphate reductase, gene lysY (PTO1472), UniProt Q6KYZ5, EC 1.2.1.103, 1.2.1.106
  [amino-group carrier protein]-C-terminal-N-(1-carboxy-5-oxopentan-1-yl)-L-glutamine + phosphate + NADP(+) = [amino-group carrier protein]-C-terminal-N-(1-carboxy-5-phosphooxy-5-oxopentan-1-yl)-L-glutamine + NADPH + H(+) [RHEA:41948]
  [amino-group carrier protein]-C-terminal-gamma-(L-glutamyl-5-semialdehyde)-L-glutamate + phosphate + NADP(+) = [amino-group carrier protein]-C-terminal-gamma-(5-phospho-L-glutamyl)-L-glutamate + NADPH + H(+) [RHEA:52668]
  Location: Cytoplasm
  Function: Involved in both the arginine and lysine biosynthetic pathways.
  Evidence for the pathway: by sequence model

Pathway: L-lysine biosynthesis via AAA pathway (amino-acid biosynthesis) in Picrophilus torridus (strain ATCC 700027 / DSM 9790 / JCM 10055 / NBRC 100828 / KAW 2/3).
